Glycolysis in Kitasatospora aureofaciens (Streptomyces aureofaciens)

Class: Carbohydrate degradation

Sub-pathway: pyruvate from D-glyceraldehyde 3-phosphate
Step 1 of 5: Glyceraldehyde-3-phosphate dehydrogenase, gene gap, UniProt Q59800, EC 1.2.1.12
  D-glyceraldehyde 3-phosphate + phosphate + NAD(+) = (2R)-3-phospho-glyceroyl phosphate + NADH + H(+) [RHEA:10300]
  Location: Cytoplasm
  Function: Catalyzes the oxidative phosphorylation of glyceraldehyde 3-phosphate (G3P) to 1,3-bisphosphoglycerate (BPG) using the cofactor NAD. The first reaction step involves the formation of a hemiacetal intermediate between G3P and a cysteine residue, and this hemiacetal intermediate is then oxidized to a thioester, with concomitant reduction of NAD to NADH. The reduced NADH is then exchanged with the second NAD, and the thioester is attacked by a nucleophilic inorganic phosphate to produce BPG.
  Evidence for the pathway: curator inference
